EED-EZH2 complex

Organism: Homo sapiens

Subunits:
Zinc finger protein AEBP2 (AEBP2, UniProt Q6ZN18). DNA-binding transcriptional repressor. May interact with and stimulate the activity of the PRC2 complex, which methylates 'Lys-9' and 'Lys-27' residues of histone H3.
Polycomb protein EED (EED, UniProt O75530). Polycomb group (PcG) protein. Component of the PRC2/EED-EZH2 complex, which methylates 'Lys-9' and 'Lys-27' of histone H3, leading to transcriptional repression of the affected target gene. Also recognizes 'Lys-26' trimethylated histone H1 with the effect of inhibiting PRC2 complex methyltransferase activity on nucleosomal histone H3 'Lys-27', whereas H3 'Lys-27' recognition has the opposite effect, enabling the propagation of this repressive mark. The PRC2/EED-EZH2 complex may also serve as a recruiting platform for DNA methyltransferases, thereby linking two epigenetic repression systems. Genes repressed by the PRC2/EED-EZH2 complex include HOXC8, HOXA9, MYT1 and CDKN2A.
Histone-lysine N-methyltransferase EZH2 (EZH2, UniProt Q15910), EC 2.1.1.43. Polycomb group (PcG) protein. Catalytic subunit of the PRC2/EED-EZH2 complex, which methylates 'Lys-9' (H3K9me) and 'Lys-27' (H3K27me) of histone H3, leading to transcriptional repression of the affected target gene. Able to mono-, di- and trimethylate 'Lys-27' of histone H3 to form H3K27me1, H3K27me2 and H3K27me3, respectively. Compared to EZH2-containing complexes, it is more abundant in embryonic stem cells and plays a major role in forming H3K27me3, which is required for embryonic stem cell identity and proper differentiation. The PRC2/EED-EZH2 complex may also serve as a recruiting platform for DNA methyltransferases, thereby linking two epigenetic repression systems. Genes repressed by the PRC2/EED-EZH2 complex include HOXC8, HOXA9, MYT1, CDKN2A and retinoic acid target genes. EZH2 can also methylate non-histone proteins such as the transcription factor GATA4.
Histone-binding protein RBBP4 (RBBP4, UniProt Q09028). Core histone-binding subunit that may target chromatin assembly factors, chromatin remodeling factors and histone deacetylases to their histone substrates in a manner that is regulated by nucleosomal DNA. Component of several complexes which regulate chromatin metabolism. These include the chromatin assembly factor 1 (CAF-1) complex, which is required for chromatin assembly following DNA replication and DNA repair; the core histone deacetylase (HDAC) complex, which promotes histone deacetylation and consequent transcriptional repression; the nucleosome remodeling and histone deacetylase complex (the NuRD complex), which promotes transcriptional repression by histone deacetylation and nucleosome remodeling; the PRC2/EED-EZH2 complex, which promotes repression of homeotic genes during development; and the NURF (nucleosome remodeling factor) complex.
Polycomb protein SUZ12 (SUZ12, UniProt Q15022). Polycomb group (PcG) protein. Component of the PRC2/EED-EZH2 complex, which methylates 'Lys-9' (H3K9me) and 'Lys-27' (H3K27me) of histone H3, leading to transcriptional repression of the affected target gene. The PRC2/EED-EZH2 complex may also serve as a recruiting platform for DNA methyltransferases, thereby linking two epigenetic repression systems. Genes repressed by the PRC2/EED-EZH2 complex include HOXC8, HOXA9, MYT1 and CDKN2A.